Pathway: protein glycosylation
Organism: Mus musculus (Mouse) (part 4 of 6)

Class: Protein modification

Member: Mannosyl-oligosaccharide 1,2-alpha-mannosidase IB, gene Man1a2, UniProt P39098, EC 3.2.1.113
  N(4)-(alpha-D-Man-(1->2)-alpha-D-Man-(1->2)-alpha-D-Man-(1->3)-[alpha-D-Man-(1->2)-alpha-D-Man-(1->3)-[alpha-D-Man-(1->2)-alpha-D-Man-(1->6)]-alpha-D-Man-(1->6)]-beta-D-Man-(1->4)-beta-D-GlcNAc-(1->4)-beta-D-GlcNAc)-L-asparaginyl-[protein] (N-glucan mannose isomer 9A1,2,3B1,2,3) + 4 H2O = N(4)-(alpha-D-Man-(1->3)-[alpha-D-Man-(1->3)-[alpha-D-Man-(1->6)]-alpha-D-Man-(1->6)]-beta-D-Man-(1->4)-beta-D-GlcNAc-(1->4)-beta-D-GlcNAc)-L-asparaginyl-[protein] (N-glucan mannose isomer 5A1,2) + 4 beta-D-mannose [RHEA:56008]
  N(4)-(alpha-D-Man-(1->2)-alpha-D-Man-(1->2)-alpha-D-Man-(1->3)-[alpha-D-Man-(1->3)-[alpha-D-Man-(1->2)-alpha-D-Man-(1->6)]-alpha-D-Man-(1->6)]-beta-D-Man-(1->4)-beta-D-GlcNAc-(1->4)-beta-D-GlcNAc)-L-asparaginyl-[protein] (N-glucan mannose isomer 8A1,2,3B1,3) + 3 H2O = N(4)-(alpha-D-Man-(1->3)-[alpha-D-Man-(1->3)-[alpha-D-Man-(1->6)]-alpha-D-Man-(1->6)]-beta-D-Man-(1->4)-beta-D-GlcNAc-(1->4)-beta-D-GlcNAc)-L-asparaginyl-[protein] (N-glucan mannose isomer 5A1,2) + 3 beta-D-mannose [RHEA:56028]
  Cofactors: Ca(2+)
  Regulation: Inhibited by both 1-deoxymannojirimycin and kifunensine.
  Location: Golgi apparatus membrane; Single-pass type II membrane protein
  Function: Involved in the maturation of Asn-linked oligosaccharides. Progressively trim alpha-1,2-linked mannose residues from Man(9)GlcNAc(2) to produce Man(5)GlcNAc(2).
  Evidence for the pathway: by similarity
Member: Endoplasmic reticulum mannosyl-oligosaccharide 1,2-alpha-mannosidase, gene Man1b1, UniProt A2AJ15, EC 3.2.1.113
  N(4)-(alpha-D-Man-(1->2)-alpha-D-Man-(1->2)-alpha-D-Man-(1->3)-[alpha-D-Man-(1->2)-alpha-D-Man-(1->3)-[alpha-D-Man-(1->2)-alpha-D-Man-(1->6)]-alpha-D-Man-(1->6)]-beta-D-Man-(1->4)-beta-D-GlcNAc-(1->4)-beta-D-GlcNAc)-L-asparaginyl-[protein] (N-glucan mannose isomer 9A1,2,3B1,2,3) + 4 H2O = N(4)-(alpha-D-Man-(1->3)-[alpha-D-Man-(1->3)-[alpha-D-Man-(1->6)]-alpha-D-Man-(1->6)]-beta-D-Man-(1->4)-beta-D-GlcNAc-(1->4)-beta-D-GlcNAc)-L-asparaginyl-[protein] (N-glucan mannose isomer 5A1,2) + 4 beta-D-mannose [RHEA:56008]
  N(4)-(alpha-D-Man-(1->2)-alpha-D-Man-(1->2)-alpha-D-Man-(1->3)-[alpha-D-Man-(1->3)-[alpha-D-Man-(1->2)-alpha-D-Man-(1->6)]-alpha-D-Man-(1->6)]-beta-D-Man-(1->4)-beta-D-GlcNAc-(1->4)-beta-D-GlcNAc)-L-asparaginyl-[protein] (N-glucan mannose isomer 8A1,2,3B1,3) + 3 H2O = N(4)-(alpha-D-Man-(1->3)-[alpha-D-Man-(1->3)-[alpha-D-Man-(1->6)]-alpha-D-Man-(1->6)]-beta-D-Man-(1->4)-beta-D-GlcNAc-(1->4)-beta-D-GlcNAc)-L-asparaginyl-[protein] (N-glucan mannose isomer 5A1,2) + 3 beta-D-mannose [RHEA:56028]
  Cofactors: Ca(2+)
  Location: Endoplasmic reticulum membrane; Single-pass type II membrane protein
  Evidence for the pathway: by similarity
Member: Alpha-mannosidase 2, gene Man2a1, UniProt P27046, EC 3.2.1.114
  N(4)-{beta-D-GlcNAc-(1->2)-alpha-D-Man-(1->3)-[alpha-D-Man-(1->3)-[alpha-D-Man-(1->6)]-alpha-D-Man-(1->6)]-beta-D-Man-(1->4)-beta-D-GlcNAc-(1->4)-beta-D-GlcNAc}-L-asparaginyl-[protein] + 2 H2O = 2 alpha-D-mannopyranose + an N(4)-{beta-D-GlcNAc-(1->2)-alpha-D-Man-(1->3)-[alpha-D-Man-(1->6)]-beta-D-Man-(1->4)-beta-D-GlcNAc-(1->4)-beta-D-GlcNAc}-L-asparaginyl-[protein] [RHEA:56052]
  Cofactors: Zn(2+)
  Location: Golgi apparatus membrane; Single-pass type II membrane protein
  Function: Catalyzes the first committed step in the biosynthesis of complex N-glycans. It controls conversion of high mannose to complex N-glycans; the final hydrolytic step in the N-glycan maturation pathway.
Member: Alpha-mannosidase 2x, gene Man2a2, UniProt Q8BRK9, EC 3.2.1.114
  N(4)-{beta-D-GlcNAc-(1->2)-alpha-D-Man-(1->3)-[alpha-D-Man-(1->3)-[alpha-D-Man-(1->6)]-alpha-D-Man-(1->6)]-beta-D-Man-(1->4)-beta-D-GlcNAc-(1->4)-beta-D-GlcNAc}-L-asparaginyl-[protein] + 2 H2O = 2 alpha-D-mannopyranose + an N(4)-{beta-D-GlcNAc-(1->2)-alpha-D-Man-(1->3)-[alpha-D-Man-(1->6)]-beta-D-Man-(1->4)-beta-D-GlcNAc-(1->4)-beta-D-GlcNAc}-L-asparaginyl-[protein] [RHEA:56052]
  Cofactors: Zn(2+)
  Location: Golgi apparatus membrane; Single-pass type II membrane protein
  Function: Catalyzes the first committed step in the biosynthesis of complex N-glycans. It controls conversion of high mannose to complex N-glycans; the final hydrolytic step in the N-glycan maturation pathway (By similarity).
Member: Alpha-1,3-mannosyl-glycoprotein 2-beta-N-acetylglucosaminyltransferase, gene Mgat1, UniProt P27808, EC 2.4.1.101
  N(4)-(alpha-D-Man-(1->3)-[alpha-D-Man-(1->3)-[alpha-D-Man-(1->6)]-alpha-D-Man-(1->6)]-beta-D-Man-(1->4)-beta-D-GlcNAc-(1->4)-beta-D-GlcNAc)-L-asparaginyl-[protein] (N-glucan mannose isomer 5A1,2) + UDP-N-acetyl-alpha-D-glucosamine => N(4)-{beta-D-GlcNAc-(1->2)-alpha-D-Man-(1->3)-[alpha-D-Man-(1->3)-[alpha-D-Man-(1->6)]-alpha-D-Man-(1->6)]-beta-D-Man-(1->4)-beta-D-GlcNAc-(1->4)-beta-D-GlcNAc}-L-asparaginyl-[protein] + UDP + H(+) [RHEA:11456] PMID:1421759
  an N(4)-{alpha-D-Man-(1->3)-[alpha-D-Man-(1->6)]-beta-D-Man-(1->4)-beta-D-GlcNAc-(1->4)-beta-D-GlcNAc}-L-asparaginyl-[protein] + UDP-N-acetyl-alpha-D-glucosamine => an N(4)-{beta-D-GlcNAc-(1->2)-alpha-D-Man-(1->3)-[alpha-D-Man-(1->6)]-beta-D-Man-(1->4)-beta-D-GlcNAc-(1->4)-beta-D-GlcNAc}-L-asparaginyl-[protein] + UDP + H(+) [RHEA:84123]
  Cofactors: Mn(2+)
  Location: Golgi apparatus membrane; Single-pass type II membrane protein. Cytoplasm, perinuclear region
  Function: Initiates complex N-linked carbohydrate formation. Essential for the conversion of high-mannose to hybrid and complex N-glycans.
  Evidence for the pathway: experimental (PMID:1421759)
Member: Alpha-1,6-mannosyl-glycoprotein 2-beta-N-acetylglucosaminyltransferase, gene Mgat2, UniProt Q921V5, EC 2.4.1.143
  an N(4)-{beta-D-GlcNAc-(1->2)-alpha-D-Man-(1->3)-[alpha-D-Man-(1->6)]-beta-D-Man-(1->4)-beta-D-GlcNAc-(1->4)-beta-D-GlcNAc}-L-asparaginyl-[protein] + UDP-N-acetyl-alpha-D-glucosamine = N(4)-{beta-D-GlcNAc-(1->2)-alpha-D-Man-(1->3)-[beta-D-GlcNAc-(1->2)-alpha-D-Man-(1->6)]-beta-D-Man-(1->4)-beta-D-GlcNAc-(1->4)-beta-D-GlcNAc}-L-asparaginyl-[protein] + UDP + H(+) [RHEA:12941]
  Cofactors: Mn(2+)
  Location: Golgi apparatus membrane; Single-pass type II membrane protein
  Evidence for the pathway: by similarity
Member: Beta-1,4-mannosyl-glycoprotein 4-beta-N-acetylglucosaminyltransferase, gene Mgat3, UniProt Q10470, EC 2.4.1.144
  N(4)-{beta-D-GlcNAc-(1->2)-alpha-D-Man-(1->3)-[beta-D-GlcNAc-(1->2)-alpha-D-Man-(1->6)]-beta-D-Man-(1->4)-beta-D-GlcNAc-(1->4)-beta-D-GlcNAc}-L-asparaginyl-[protein] + UDP-N-acetyl-alpha-D-glucosamine => N(4)-{beta-D-GlcNAc-(1->2)-alpha-D-Man-(1->3)-[beta-D-GlcNAc-(1->4)]-[beta-D-GlcNAc-(1->2)-alpha-D-Man-(1->6)]-beta-D-Man-(1->4)-beta-D-GlcNAc-(1->4)-beta-D-GlcNAc}-L-asparaginyl-[protein] + UDP + H(+) [RHEA:15509] PMID:25592972
  an N(4)-{beta-D-GlcNAc-(1->2)-alpha-D-Man-(1->3)-[beta-D-GlcNAc-(1->2)-alpha-D-Man-(1->6)]-beta-D-Man-(1->4)-beta-D-GlcNAc-(1->4)-[alpha-L-Fuc-(1->6)]-beta-D-GlcNAc}-L-asparaginyl-[protein] + UDP-N-acetyl-alpha-D-glucosamine => an N(4)-{beta-D-GlcNAc-(1->2)-alpha-D-Man-(1->3)-[beta-D-GlcNAc-(1->4)]-[beta-D-GlcNAc-(1->2)-alpha-D-Man-(1->6)]-beta-D-Man-(1->4)-beta-D-GlcNAc-(1->4)-[alpha-L-Fuc-(1->6)]-beta-D-GlcNAc}-L-asparaginyl-[protein] + UDP + H(+) [RHEA:83967]
  an N(4)-{beta-D-GlcNAc-(1->2)-alpha-D-Man-(1->3)-[beta-D-Gal-(1->4)-beta-D-GlcNAc-(1->2)-alpha-D-Man-(1->6)]-beta-D-Man-(1->4)-beta-D-GlcNAc-(1->4)-[alpha-L-Fuc-(1->6)]-beta-D-GlcNAc}-L-asparaginyl-[protein] + UDP-N-acetyl-alpha-D-glucosamine => an N(4)-{beta-D-GlcNAc-(1->2)-alpha-D-Man-(1->3)-[beta-D-GlcNAc-(1->4)]-[beta-D-Gal-(1->4)-beta-D-GlcNAc-(1->2)-alpha-D-Man-(1->6)]-beta-D-Man-(1->4)-beta-D-GlcNAc-(1->4)-[alpha-L-Fuc-(1->6)]-beta-D-GlcNAc}-L-asparaginyl-[protein] + UDP + H(+) [RHEA:85375]
  Location: Golgi apparatus, Golgi stack membrane; Single-pass type II membrane protein
  Function: It is involved in the regulation of the biosynthesis and biological function of glycoprotein oligosaccharides. Catalyzes the addition of N-acetylglucosamine in beta 1-4 linkage to the beta-linked mannose of the trimannosyl core of N-linked sugar chains, called bisecting N-acetylglucosamine (GlcNAc). It is one of the most important enzymes involved in the regulation of the biosynthesis of glycoprotein oligosaccharides (PubMed:11986323, PubMed:25592972). The addition of this bisecting GlcNAc residue alters not only the composition, but also the conformation of the N-glycan. The introduction of the bisecting GlcNAc residue results in the suppression of further processing and elongation of N-glycans, precluding the formation of beta-1,6 GlcNAc branching, catalyzed by MGAT5 since it is unable to use the bisected oligosaccharide as a substrate (By similarity). Addition of bisecting N-acetylglucosamine to CDH1/E-cadherin modulates CDH1 cell membrane location. Inhibits NeuAc-alpha-2,3-Gal-beta-1,4-GlcNAc- formation which modulates sialylation levels and plays a role in cell migration regulation (By similarity). In brain, addition of bisecting N-acetylglucosamine to BACE1 blocks its lysosomal targeting in response to oxidative stress and further degradation which increases its location to early endosome and the APP cleavage (PubMed:25592972, PubMed:26467158). Adds bisecting GlcNAc residue to complex-type N-linked-glycans attached on fragment crystallizable (Fc) of IgGs. Readily converts fucosylated and non-fucosylated core glycoforms with terminal GlcNAcs on both antennae. Prior galactosylation of GlcNAc on the alpha(1->3) Man branch prevents N-glycan bisection, whereas galactosylation of GlcNAc on the alpha(1->6) Man branch is permissive.
  Evidence for the pathway: curator inference (PMID:25592972)
Member: Alpha-1,3-mannosyl-glycoprotein 4-beta-N-acetylglucosaminyltransferase A, gene Mgat4a, UniProt Q812G0, EC 2.4.1.145
  N(4)-{beta-D-GlcNAc-(1->2)-alpha-D-Man-(1->3)-[beta-D-GlcNAc-(1->2)-alpha-D-Man-(1->6)]-beta-D-Man-(1->4)-beta-D-GlcNAc-(1->4)-beta-D-GlcNAc}-L-asparaginyl-[protein] + UDP-N-acetyl-alpha-D-glucosamine => N(4)-{beta-D-GlcNAc-(1->2)-[beta-D-GlcNAc-(1->4)]-alpha-D-Man-(1->3)-[beta-D-GlcNAc-(1->2)-alpha-D-Man-(1->6)]-beta-D-Man-(1->4)-beta-D-GlcNAc-(1->4)-beta-D-GlcNAc}-L-asparaginyl-[protein] + UDP + H(+) [RHEA:16057] PMID:16377570
  an N(4)-{beta-D-GlcNAc-(1->2)-alpha-D-Man-(1->3)-[alpha-D-Man-(1->6)]-beta-D-Man-(1->4)-beta-D-GlcNAc-(1->4)-beta-D-GlcNAc}-L-asparaginyl-[protein] + UDP-N-acetyl-alpha-D-glucosamine => an N(4)-{beta-D-GlcNAc-(1->2)-[beta-D-GlcNAc-(1->4)]-alpha-D-Man-(1->3)-[alpha-D-Man-(1->6)]-beta-D-Man-(1->4)-beta-D-GlcNAc-(1->4)-beta-D-GlcNAc}-L-asparaginyl-[protein] + UDP + H(+) [RHEA:69615]
  an N(4)-{beta-D-GlcNAc-(1->2)-alpha-D-Man-(1->3)-[beta-D-GlcNAc-(1->2)-[beta-D-GlcNAc-(1->6)]-alpha-D-Man-(1->6)]-beta-D-Man-(1->4)-beta-D-GlcNAc-(1->4)-beta-D-GlcNAc}-L-asparaginyl-[protein] + UDP-N-acetyl-alpha-D-glucosamine => an N(4)-{beta-D-GlcNAc-(1->2)-[beta-D-GlcNAc-(1->4)]-alpha-D-Man-(1->3)-[beta-D-GlcNAc-(1->2)-[beta-D-GlcNAc-(1->6)]-alpha-D-Man-(1->6)]-beta-D-Man-(1->4)-beta-D-GlcNAc-(1->4)-beta-D-GlcNAc}-L-asparaginyl-[protein] + UDP + H(+) [RHEA:69619]
  an N(4)-{beta-D-GlcNAc-(1->2)-alpha-D-Man-(1->3)-[beta-D-GlcNAc-(1->2)-alpha-D-Man-(1->6)]-beta-D-Man-(1->4)-beta-D-GlcNAc-(1->4)-[alpha-L-Fuc-(1->6)]-beta-D-GlcNAc}-L-asparaginyl-[protein] + UDP-N-acetyl-alpha-D-glucosamine => N(4)-{beta-D-GlcNAc-(1->2)-[beta-D-GlcNAc-(1->4)]-alpha-D-Man-(1->3)-[beta-D-GlcNAc-(1->2)-alpha-D-Man-(1->6)]-beta-D-Man-(1->4)-beta-D-GlcNAc-(1->4)-[alpha-L-Fuc-(1->6)]-beta-D-GlcNAc}-asparaginyl-[protein] + UDP + H(+) [RHEA:69623]
  an N(4)-{beta-D-GlcNAc-(1->2)-alpha-D-Man-(1->3)-[beta-D-Gal-(1->4)-beta-D-GlcNAc-(1->2)-alpha-D-Man-(1->6)]-beta-D-Man-(1->4)-beta-D-GlcNAc-(1->4)-beta-D-GlcNAc}-L-asparaginyl-[protein] + UDP-N-acetyl-alpha-D-glucosamine => an N(4)-{beta-D-GlcNAc-(1->2)-[beta-D-GlcNAc-(1->4)]-alpha-D-Man-(1->3)-[beta-D-Gal-(1->4)-beta-D-GlcNAc-(1->2)-alpha-D-Man-(1->6)]-beta-D-Man-(1->4)-beta-D-GlcNAc-(1->4)-beta-D-GlcNAc}-L-asparaginyl-[protein] + UDP + H(+) [RHEA:69627]
  N(4)-{beta-D-GlcNAc-(1->2)-alpha-D-Man-(1->3)-[alpha-D-Man-(1->3)-{alpha-D-Man-(1->6)}-alpha-D-Man-(1->6)]-beta-D-Man-(1->4)-beta-D-GlcNAc-(1->4)-beta-D-GlcNAc}-asparaginyl-[protein] + UDP-N-acetyl-alpha-D-glucosamine => N(4)-{beta-D-GlcNAc-(1->2)-[beta-D-GlcNAc-(1->4)]-alpha-D-Man-(1->3)-[alpha-D-Man-(1->3)-{alpha-D-Man-(1->6)}-alpha-D-Man-(1->6)]-beta-D-Man-(1->4)-beta-D-GlcNAc-(1->4)-beta-D-GlcNAc}-asparaginyl-[protein] + UDP + H(+) [RHEA:69631]
  N(4)-{beta-D-GlcNAc-(1->2)-alpha-D-Man-(1->3)-beta-D-Man-(1->4)-beta-D-GlcNAc-(1->4)-beta-D-GlcNAc}-asparaginyl-[protein] + UDP-N-acetyl-alpha-D-glucosamine => N(4)-{beta-D-GlcNAc-(1->2)-[beta-D-GlcNAc-(1->4)]-alpha-D-Man-(1->3)-beta-D-Man-(1->4)-beta-D-GlcNAc-(1->4)-beta-D-GlcNAc}-asparaginyl-[protein] + UDP + H(+) [RHEA:69635]
  Cofactors: a divalent metal cation
  Regulation: Inhibited by UDP.
  Location: Golgi apparatus membrane; Single-pass type II membrane protein. [Alpha-1,3-mannosyl-glycoprotein 4-beta-N-acetylglucosaminyltransferase A soluble form]: Secreted
  Function: Glycosyltransferase that catalyze the transfer of GlcNAc from UDP-GlcNAc to the GlcNAcbeta1-2Manalpha1-3 arm of the core structure of N-linked glycans through a beta1-4 linkage and participates in the production of tri- and tetra-antennary N-linked sugar chains (PubMed:16377570). Involved in glucose transport by mediating SLC2A2/GLUT2 glycosylation, thereby controlling cell-surface expression of SLC2A2 in pancreatic beta cells (PubMed:16377570).
  Evidence for the pathway: experimental (PMID:16377570)
Member: Alpha-1,3-mannosyl-glycoprotein 4-beta-N-acetylglucosaminyltransferase B, gene Mgat4b, UniProt Q812F8, EC 2.4.1.145
  N(4)-{beta-D-GlcNAc-(1->2)-alpha-D-Man-(1->3)-[beta-D-GlcNAc-(1->2)-alpha-D-Man-(1->6)]-beta-D-Man-(1->4)-beta-D-GlcNAc-(1->4)-beta-D-GlcNAc}-L-asparaginyl-[protein] + UDP-N-acetyl-alpha-D-glucosamine => N(4)-{beta-D-GlcNAc-(1->2)-[beta-D-GlcNAc-(1->4)]-alpha-D-Man-(1->3)-[beta-D-GlcNAc-(1->2)-alpha-D-Man-(1->6)]-beta-D-Man-(1->4)-beta-D-GlcNAc-(1->4)-beta-D-GlcNAc}-L-asparaginyl-[protein] + UDP + H(+) [RHEA:16057]
  an N(4)-{beta-D-GlcNAc-(1->2)-alpha-D-Man-(1->3)-[alpha-D-Man-(1->6)]-beta-D-Man-(1->4)-beta-D-GlcNAc-(1->4)-beta-D-GlcNAc}-L-asparaginyl-[protein] + UDP-N-acetyl-alpha-D-glucosamine => an N(4)-{beta-D-GlcNAc-(1->2)-[beta-D-GlcNAc-(1->4)]-alpha-D-Man-(1->3)-[alpha-D-Man-(1->6)]-beta-D-Man-(1->4)-beta-D-GlcNAc-(1->4)-beta-D-GlcNAc}-L-asparaginyl-[protein] + UDP + H(+) [RHEA:69615]
  an N(4)-{beta-D-GlcNAc-(1->2)-alpha-D-Man-(1->3)-[beta-D-GlcNAc-(1->2)-[beta-D-GlcNAc-(1->6)]-alpha-D-Man-(1->6)]-beta-D-Man-(1->4)-beta-D-GlcNAc-(1->4)-beta-D-GlcNAc}-L-asparaginyl-[protein] + UDP-N-acetyl-alpha-D-glucosamine => an N(4)-{beta-D-GlcNAc-(1->2)-[beta-D-GlcNAc-(1->4)]-alpha-D-Man-(1->3)-[beta-D-GlcNAc-(1->2)-[beta-D-GlcNAc-(1->6)]-alpha-D-Man-(1->6)]-beta-D-Man-(1->4)-beta-D-GlcNAc-(1->4)-beta-D-GlcNAc}-L-asparaginyl-[protein] + UDP + H(+) [RHEA:69619]
  an N(4)-{beta-D-GlcNAc-(1->2)-alpha-D-Man-(1->3)-[beta-D-GlcNAc-(1->2)-alpha-D-Man-(1->6)]-beta-D-Man-(1->4)-beta-D-GlcNAc-(1->4)-[alpha-L-Fuc-(1->6)]-beta-D-GlcNAc}-L-asparaginyl-[protein] + UDP-N-acetyl-alpha-D-glucosamine => N(4)-{beta-D-GlcNAc-(1->2)-[beta-D-GlcNAc-(1->4)]-alpha-D-Man-(1->3)-[beta-D-GlcNAc-(1->2)-alpha-D-Man-(1->6)]-beta-D-Man-(1->4)-beta-D-GlcNAc-(1->4)-[alpha-L-Fuc-(1->6)]-beta-D-GlcNAc}-asparaginyl-[protein] + UDP + H(+) [RHEA:69623]
  an N(4)-{beta-D-GlcNAc-(1->2)-alpha-D-Man-(1->3)-[beta-D-Gal-(1->4)-beta-D-GlcNAc-(1->2)-alpha-D-Man-(1->6)]-beta-D-Man-(1->4)-beta-D-GlcNAc-(1->4)-beta-D-GlcNAc}-L-asparaginyl-[protein] + UDP-N-acetyl-alpha-D-glucosamine => an N(4)-{beta-D-GlcNAc-(1->2)-[beta-D-GlcNAc-(1->4)]-alpha-D-Man-(1->3)-[beta-D-Gal-(1->4)-beta-D-GlcNAc-(1->2)-alpha-D-Man-(1->6)]-beta-D-Man-(1->4)-beta-D-GlcNAc-(1->4)-beta-D-GlcNAc}-L-asparaginyl-[protein] + UDP + H(+) [RHEA:69627]
  N(4)-{beta-D-GlcNAc-(1->2)-alpha-D-Man-(1->3)-[alpha-D-Man-(1->3)-{alpha-D-Man-(1->6)}-alpha-D-Man-(1->6)]-beta-D-Man-(1->4)-beta-D-GlcNAc-(1->4)-beta-D-GlcNAc}-asparaginyl-[protein] + UDP-N-acetyl-alpha-D-glucosamine => N(4)-{beta-D-GlcNAc-(1->2)-[beta-D-GlcNAc-(1->4)]-alpha-D-Man-(1->3)-[alpha-D-Man-(1->3)-{alpha-D-Man-(1->6)}-alpha-D-Man-(1->6)]-beta-D-Man-(1->4)-beta-D-GlcNAc-(1->4)-beta-D-GlcNAc}-asparaginyl-[protein] + UDP + H(+) [RHEA:69631]
  N(4)-{beta-D-GlcNAc-(1->2)-alpha-D-Man-(1->3)-beta-D-Man-(1->4)-beta-D-GlcNAc-(1->4)-beta-D-GlcNAc}-asparaginyl-[protein] + UDP-N-acetyl-alpha-D-glucosamine => N(4)-{beta-D-GlcNAc-(1->2)-[beta-D-GlcNAc-(1->4)]-alpha-D-Man-(1->3)-beta-D-Man-(1->4)-beta-D-GlcNAc-(1->4)-beta-D-GlcNAc}-asparaginyl-[protein] + UDP + H(+) [RHEA:69635]
  Cofactors: a divalent metal cation
  Location: Golgi apparatus membrane; Single-pass type II membrane protein
  Evidence for the pathway: by similarity
Member: Alpha-1,3-mannosyl-glycoprotein 4-beta-N-acetylglucosaminyltransferase C, gene Mgat4c, UniProt Q9D306, EC 2.4.1.145
  N(4)-{beta-D-GlcNAc-(1->2)-alpha-D-Man-(1->3)-[beta-D-GlcNAc-(1->2)-alpha-D-Man-(1->6)]-beta-D-Man-(1->4)-beta-D-GlcNAc-(1->4)-beta-D-GlcNAc}-L-asparaginyl-[protein] + UDP-N-acetyl-alpha-D-glucosamine = N(4)-{beta-D-GlcNAc-(1->2)-[beta-D-GlcNAc-(1->4)]-alpha-D-Man-(1->3)-[beta-D-GlcNAc-(1->2)-alpha-D-Man-(1->6)]-beta-D-Man-(1->4)-beta-D-GlcNAc-(1->4)-beta-D-GlcNAc}-L-asparaginyl-[protein] + UDP + H(+) [RHEA:16057]
  Cofactors: a divalent metal cation
  Location: Golgi apparatus membrane; Single-pass type II membrane protein
  Function: Glycosyltransferase that participates in the transfer of N-acetylglucosamine (GlcNAc) to the core mannose residues of N-linked glycans. Catalyzes the formation of the GlcNAcbeta1-4 branch on the GlcNAcbeta1-2Manalpha1-3 arm of the core structure of N-linked glycans. Essential for the production of tri- and tetra-antennary N-linked sugar chains. Does not catalyze the transfer of GlcNAc to the Manalpha1-6 arm to form GlcNAcBeta1-4Manalpha1-6 linkage ('GnT-VI' activity) (By similarity).
Member: Alpha-1,3-mannosyl-glycoprotein 4-beta-N-acetylglucosaminyltransferase-like protein MGAT4E, gene Mgat4e, UniProt A6H684, EC 2.4.1.-
  Function: Glycosyltransferase-like protein that may participate in the transfer of N-acetylglucosamine (GlcNAc) to the core mannose residues of N-linked glycans.
Member: Alpha-1,6-mannosylglycoprotein 6-beta-N-acetylglucosaminyltransferase A, gene Mgat5, UniProt Q8R4G6, EC 2.4.1.155
  N(4)-{beta-D-GlcNAc-(1->2)-[beta-D-GlcNAc-(1->4)]-alpha-D-Man-(1->3)-[beta-D-GlcNAc-(1->2)-alpha-D-Man-(1->6)]-beta-D-Man-(1->4)-beta-D-GlcNAc-(1->4)-beta-D-GlcNAc}-L-asparaginyl-[protein] + UDP-N-acetyl-alpha-D-glucosamine = N(4)-{beta-D-GlcNAc-(1->2)-[beta-D-GlcNAc-(1->4)]-alpha-D-Man-(1->3)-[beta-D-GlcNAc-(1->2)-[beta-D-GlcNAc-(1->6)]-alpha-D-Man-(1->6)]-beta-D-Man-(1->4)-beta-D-GlcNAc-(1->4)-beta-D-GlcNAc}-L-asparaginyl-[protein] + UDP + H(+) [RHEA:16921] PMID:10700233, PMID:12122020
  Location: Golgi apparatus membrane; Single-pass type II membrane protein. Perikaryon. [Secreted alpha-1,6-mannosylglycoprotein 6-beta-N-acetylglucosaminyltransferase A]: Secreted
  Function: Catalyzes the addition of N-acetylglucosamine (GlcNAc) in beta 1-6 linkage to the alpha-linked mannose of biantennary N-linked oligosaccharides (PubMed:10700233, PubMed:14561752, PubMed:22715095). Catalyzes an important step in the biosynthesis of branched, complex-type N-glycans, such as those found on EGFR, TGFR (TGF-beta receptor) and CDH2 (PubMed:10700233, PubMed:12122020, PubMed:14561752, PubMed:15459394, PubMed:22715095). Via its role in the biosynthesis of complex N-glycans, plays an important role in the activation of cellular signaling pathways, reorganization of the actin cytoskeleton, cell-cell adhesion and cell migration (PubMed:10700233, PubMed:14561752, PubMed:15459394). MGAT5-dependent EGFR N-glycosylation enhances the interaction between EGFR and LGALS3 and thereby prevents rapid EGFR endocytosis and prolongs EGFR signaling (PubMed:15459394). Required for efficient interaction between TGFB1 and its receptor (PubMed:15459394). Enhances activation of intracellular signaling pathways by several types of growth factors, including FGF2, PDGF, IGF, TGFB1 and EGF (PubMed:15459394). MGAT5-dependent CDH2 N-glycosylation inhibits CDH2-mediated homotypic cell-cell adhesion and contributes to the regulation of downstream signaling pathways (PubMed:14561752). Promotes cell migration (PubMed:14561752, PubMed:15459394). Contributes to the regulation of the inflammatory response (PubMed:11217864, PubMed:15459394). MGAT5-dependent TCR N-glycosylation enhances the interaction between TCR and LGALS3, limits agonist-induced TCR clustering, and thereby dampens TCR-mediated responses to antigens (PubMed:11217864). Required for normal leukocyte evasation and accumulation at sites of inflammation (PubMed:15459394). Inhibits attachment of monocytes to the vascular endothelium and subsequent monocyte diapedesis (By similarity).
  Function: [Secreted alpha-1,6-mannosylglycoprotein 6-beta-N-acetylglucosaminyltransferase A]: Promotes proliferation of umbilical vein endothelial cells and angiogenesis, at least in part by promoting the release of the growth factor FGF2 from the extracellular matrix.
  Evidence for the pathway: experimental (PMID:10700233, PMID:12122020, PMID:22715095)
Member: Alpha-1,6-mannosylglycoprotein 6-beta-N-acetylglucosaminyltransferase B, gene Mgat5b, UniProt Q765H6, EC 2.4.1.-, 2.4.1.155
  N(4)-{beta-D-GlcNAc-(1->2)-[beta-D-GlcNAc-(1->4)]-alpha-D-Man-(1->3)-[beta-D-GlcNAc-(1->2)-alpha-D-Man-(1->6)]-beta-D-Man-(1->4)-beta-D-GlcNAc-(1->4)-beta-D-GlcNAc}-L-asparaginyl-[protein] + UDP-N-acetyl-alpha-D-glucosamine = N(4)-{beta-D-GlcNAc-(1->2)-[beta-D-GlcNAc-(1->4)]-alpha-D-Man-(1->3)-[beta-D-GlcNAc-(1->2)-[beta-D-GlcNAc-(1->6)]-alpha-D-Man-(1->6)]-beta-D-Man-(1->4)-beta-D-GlcNAc-(1->4)-beta-D-GlcNAc}-L-asparaginyl-[protein] + UDP + H(+) [RHEA:16921]
  3-O-[N-acetyl-beta-D-glucosaminyl-(1->2)-alpha-D-mannosyl]-L-seryl-[protein] + UDP-N-acetyl-alpha-D-glucosamine = O(3)-{N-acetyl-beta-D-glucosaminyl-(1->2)-[N-acetyl-beta-D-glucosaminyl-(1->6)]-alpha-D-mannosyl}-L-seryl-[protein] + UDP + H(+) [RHEA:56252]
  3-O-[N-acetyl-beta-D-glucosaminyl-(1->2)-alpha-D-mannosyl]-L-threonyl-[protein] + UDP-N-acetyl-alpha-D-glucosamine = O(3)-{N-acetyl-beta-D-glucosaminyl-(1->2)-[N-acetyl-beta-D-glucosaminyl-(1->6)]-alpha-D-mannosyl}-L-threonyl-[protein] + UDP + H(+) [RHEA:56256]
  Cofactors: Mn(2+)
  Location: Golgi apparatus membrane; Single-pass type II membrane protein
  Function: Glycosyltransferase that acts on alpha-linked mannose of N-glycans and O-mannosyl glycans. Catalyzes the transfer of N-acetylglucosamine (GlcNAc) to the beta 1-6 linkage of the mannose residue of GlcNAc-beta1,2-Man-alpha on both the alpha1,3- and alpha1,6-linked mannose arms in the core structure of N-glycan (By similarity). Also acts on the GlcNAc-beta1,2-Man-alpha1-Ser/Thr moiety, forming a 2,6-branched structure in brain O-mannosyl glycan (PubMed:22715095). Plays an active role in modulating integrin and laminin-dependent adhesion and migration of neuronal cells via its activity in the O-mannosyl glycan pathway.
  Evidence for the pathway: experimental (PMID:22715095)
Member: N-acetylglucosamine-1-phosphodiester alpha-N-acetylglucosaminidase, gene Nagpa, UniProt Q8BJ48, EC 3.1.4.45
  N(4)-[6-(N-acetyl-alpha-D-glucosaminyl-1-phospho)-alpha-D-mannosyl-(1->2)-alpha-D-mannosyl-(glycan)]-L-asparaginyl-[protein] + H2O = N(4)-[6-phospho-alpha-D-mannosyl-(1->2)-alpha-D-mannosyl-(glycan)]-L-asparaginyl-[protein] + N-acetyl-D-glucosamine + H(+) [RHEA:24372]
  Location: Golgi apparatus, Golgi stack membrane; Single-pass type I membrane protein. Golgi apparatus, trans-Golgi network
  Function: Catalyzes the second step in the formation of the mannose 6-phosphate targeting signal on lysosomal enzyme oligosaccharides by removing GlcNAc residues from GlcNAc-alpha-P-mannose moieties, which are formed in the first step. Also hydrolyzes UDP-GlcNAc, a sugar donor for Golgi N-acetylglucosaminyltransferases.
Member: Dehydrodolichyl diphosphate synthase complex subunit Nus1, gene Nus1, UniProt Q99LJ8, EC 2.5.1.87
  n isopentenyl diphosphate + (2E,6E)-farnesyl diphosphate = a di-trans,poly-cis-polyprenyl diphosphate + n diphosphate [RHEA:53008]
  Cofactors: Mg(2+)
  Location: Endoplasmic reticulum membrane; Multi-pass membrane protein
  Function: With DHDDS, forms the dehydrodolichyl diphosphate synthase (DDS) complex, an essential component of the dolichol monophosphate (Dol-P) biosynthetic machinery (PubMed:25066056). Both subunits contribute to enzymatic activity, i.e. condensation of multiple copies of isopentenyl pyrophosphate (IPP) to farnesyl pyrophosphate (FPP) to produce dehydrodolichyl diphosphate (Dedol-PP), a precursor of dolichol phosphate which is utilized as a sugar carrier in protein glycosylation in the endoplasmic reticulum (ER) (By similarity). Synthesizes long-chain polyprenols, mostly of C95 and C100 chain length (By similarity). Regulates the glycosylation and stability of nascent NPC2, thereby promoting trafficking of LDL-derived cholesterol (By similarity). Acts as a specific receptor for the N-terminus of Nogo-B, a neural and cardiovascular regulator (By similarity).
  Evidence for the pathway: by similarity
Member: UDP-N-acetylglucosamine--peptide N-acetylglucosaminyltransferase 110 kDa subunit, gene Ogt, UniProt Q8CGY8, EC 2.4.1.255
  L-seryl-[protein] + UDP-N-acetyl-alpha-D-glucosamine = 3-O-(N-acetyl-beta-D-glucosaminyl)-L-seryl-[protein] + UDP + H(+) [RHEA:48904] PMID:29465778
  L-threonyl-[protein] + UDP-N-acetyl-alpha-D-glucosamine = 3-O-(N-acetyl-beta-D-glucosaminyl)-L-threonyl-[protein] + UDP + H(+) [RHEA:48908] PMID:29465778
  Regulation: Subject to product inhibition by UDP.
  Location: Cytoplasm. Nucleus. Cell membrane. Mitochondrion membrane. Cell projection
  Evidence for the pathway: experimental (PMID:29465778)
Member: Dolichyl-diphosphooligosaccharide--protein glycosyltransferase subunit 4, gene Ost4, UniProt Q99LX8
  Location: Endoplasmic reticulum. Endoplasmic reticulum membrane; Single-pass type III membrane protein
  Function: Subunit of the oligosaccharyl transferase (OST) complex that catalyzes the initial transfer of a defined glycan (Glc(3)Man(9)GlcNAc(2) in eukaryotes) from the lipid carrier dolichol-pyrophosphate to an asparagine residue within an Asn-Xaa-Ser/Thr consensus motif in nascent polypeptide chains, the first step in protein N-glycosylation. N-glycosylation occurs cotranslationally and the complex associates with the Sec61 complex at the channel-forming translocon complex that mediates protein translocation across the endoplasmic reticulum (ER). All subunits are required for a maximal enzyme activity. Specifically involved in maintaining stability of STT3A-containing OST complexes.
  Evidence for the pathway: by similarity
Member: Oligosaccharyltransferase complex subunit OSTC, gene Ostc, UniProt Q78XF5
  Location: Endoplasmic reticulum. Membrane; Multi-pass membrane protein
  Function: Subunit of STT3A-containing oligosaccharyl transferase (OST-A) complex that catalyzes the initial transfer of a defined glycan (Glc(3)Man(9)GlcNAc(2) in eukaryotes) from the lipid carrier dolichol-pyrophosphate to an asparagine residue within an Asn-Xaa-Ser/Thr consensus motif in nascent polypeptide chains, the first step in protein N-glycosylation. N-glycosylation occurs cotranslationally and the complex associates with the Sec61 complex at the channel-forming translocon complex that mediates protein translocation across the endoplasmic reticulum (ER). Within the OST-A complex, acts as an adapter that anchors the OST-A complex to the Sec61 complex. May be involved in N-glycosylation of APP (amyloid-beta precursor protein). Can modulate gamma-secretase cleavage of APP by enhancing endoprotelysis of PSEN1.
  Evidence for the pathway: by similarity
Member: GDP-fucose protein O-fucosyltransferase 1, gene Pofut1, UniProt Q91ZW2, EC 2.4.1.221
  L-seryl-[protein] + GDP-beta-L-fucose => 3-O-(alpha-L-fucosyl)-L-seryl-[protein] + GDP + H(+) [RHEA:63644] PMID:18775496
  L-threonyl-[protein] + GDP-beta-L-fucose => 3-O-(alpha-L-fucosyl)-L-threonyl-[protein] + GDP + H(+) [RHEA:70491]
  Location: Endoplasmic reticulum
  Evidence for the pathway: curator inference (PMID:18775496)
Member: GDP-fucose protein O-fucosyltransferase 2, gene Pofut2, UniProt Q8VHI3, EC 2.4.1.221
  L-seryl-[protein] + GDP-beta-L-fucose => 3-O-(alpha-L-fucosyl)-L-seryl-[protein] + GDP + H(+) [RHEA:63644] PMID:20637190
  L-threonyl-[protein] + GDP-beta-L-fucose => 3-O-(alpha-L-fucosyl)-L-threonyl-[protein] + GDP + H(+) [RHEA:70491] PMID:20637190
  Location: Endoplasmic reticulum. Golgi apparatus
  Function: GDP-fucose protein O-fucosyltransferase involved in one of the two pathways responsible for protein O-linked fucosylation, a unique post-translational modification of cysteine-knotted proteins that regulates various biological functions. This pathway targets proteins with Thrombospondin type-1 (TSP1) repeats (TSR) in the endoplasmic reticulum. Catalyzes the reaction that attaches fucose through an O-glycosidic linkage to a conserved serine or threonine residue in the consensus sequence C1-X-X-S/T-C2 of thrombospondin type I repeats (TSRs) where C1 and C2 are the first and second cysteines of the repeat, respectively (PubMed:20637190). O-fucosylates members of several protein families including the ADAMTS, the thrombospondin (TSP) and spondin families (PubMed:20637190). Required for the proper secretion of ADAMTS family members such as ADAMTSL1 and ADAMTS13 (By similarity). The O-fucosylation of TSRs is also required for restricting epithelial to mesenchymal transition (EMT), maintaining the correct patterning of mesoderm and localization of the definite endoderm (PubMed:20637190).
  Evidence for the pathway: experimental (PMID:20637190)
Member: GDP-fucose protein O-fucosyltransferase 3, gene Pofut3, UniProt Q5F2L2, EC 2.4.1.221, 2.4.1.-
  L-threonyl-[protein] + GDP-beta-L-fucose => 3-O-(alpha-L-fucosyl)-L-threonyl-[protein] + GDP + H(+) [RHEA:70491]
  L-seryl-[protein] + GDP-beta-L-fucose => 3-O-(alpha-L-fucosyl)-L-seryl-[protein] + GDP + H(+) [RHEA:63644]
  Location: Endoplasmic reticulum membrane; Single-pass type II membrane protein
  Function: Protein O-fucosyltransferase that specifically catalyzes O-fucosylation of serine or threonine residues in EMI domains of target proteins, such as MMRN1, MMRN2 and EMID1 (By similarity). Attaches fucose through an O-glycosidic linkage (By similarity). O-fucosylation of EMI domain-containing proteins may be required for facilitating protein folding and secretion (By similarity). May also show alpha-(1,3)-fucosyltransferase activity toward the innermost N-acetyl glucosamine (GlcNAc) residue in biantennary N-glycan acceptors (By similarity). However, this was tested with a library of synthetic substrates and this activity is unsure in vivo (By similarity). May be involved in biosynthesis of Lewis X-carrying biantennary N-glycans that regulate neuron stem cell self-renewal during brain development (PubMed:23986452).
  Evidence for the pathway: by similarity
Member: GDP-fucose protein O-fucosyltransferase 4, gene Pofut4, UniProt Q8BHC9, EC 2.4.1.221, 2.4.1.-
  L-threonyl-[protein] + GDP-beta-L-fucose => 3-O-(alpha-L-fucosyl)-L-threonyl-[protein] + GDP + H(+) [RHEA:70491]
  L-seryl-[protein] + GDP-beta-L-fucose => 3-O-(alpha-L-fucosyl)-L-seryl-[protein] + GDP + H(+) [RHEA:63644]
  Location: Endoplasmic reticulum membrane; Single-pass type II membrane protein
  Evidence for the pathway: by similarity
Member: Protein O-glucosyltransferase 1, gene Poglut1, UniProt Q8BYB9, EC 2.4.1.376, 2.4.2.63
  L-seryl-[EGF-like domain protein] + UDP-alpha-D-xylose = 3-O-(beta-D-xylosyl)-L-seryl-[EGF-like domain protein] + UDP + H(+) [RHEA:62016] PMID:21949356
  L-seryl-[EGF-like domain protein] + UDP-alpha-D-glucose = 3-O-(beta-D-glucosyl)-L-seryl-[EGF-like domain protein] + UDP + H(+) [RHEA:58116] PMID:21949356, PMID:26496195
  Location: Endoplasmic reticulum lumen
  Evidence for the pathway: experimental (PMID:21949356, PMID:26496195)
Member: Protein O-glucosyltransferase 2, gene Poglut2, UniProt Q9JHP7, EC 2.4.1.-, 2.4.2.-
  L-seryl-[EGF-like domain protein] + UDP-alpha-D-glucose = 3-O-(beta-D-glucosyl)-L-seryl-[EGF-like domain protein] + UDP + H(+) [RHEA:58116]
  L-seryl-[EGF-like domain protein] + UDP-alpha-D-xylose = 3-O-(beta-D-xylosyl)-L-seryl-[EGF-like domain protein] + UDP + H(+) [RHEA:62016]
  Location: Endoplasmic reticulum lumen
  Evidence for the pathway: by similarity
Member: Protein O-glucosyltransferase 3, gene Poglut3, UniProt G5E897, EC 2.4.1.-, 2.4.2.-
  L-seryl-[EGF-like domain protein] + UDP-alpha-D-glucose = 3-O-(beta-D-glucosyl)-L-seryl-[EGF-like domain protein] + UDP + H(+) [RHEA:58116]
  L-seryl-[EGF-like domain protein] + UDP-alpha-D-xylose = 3-O-(beta-D-xylosyl)-L-seryl-[EGF-like domain protein] + UDP + H(+) [RHEA:62016]
  Location: Endoplasmic reticulum lumen
  Evidence for the pathway: by similarity
Member: Protein O-linked-mannose beta-1,2-N-acetylglucosaminyltransferase 1, gene Pomgnt1, UniProt Q91X88, EC 2.4.1.-
  3-O-(alpha-D-mannosyl)-L-threonyl-[protein] + UDP-N-acetyl-alpha-D-glucosamine = 3-O-(N-acetyl-beta-D-glucosaminyl-(1->2)-alpha-D-mannosyl)-L-threonyl-[protein] + UDP + H(+) [RHEA:54128]
  Cofactors: Mn(2+)
  Location: Golgi apparatus membrane; Single-pass type II membrane protein
  Evidence for the pathway: by similarity
Member: Protein O-linked-mannose beta-1,4-N-acetylglucosaminyltransferase 2, gene Pomgnt2, UniProt Q8BW41, EC 2.4.1.312
  3-O-(alpha-D-mannosyl)-L-threonyl-[protein] + UDP-N-acetyl-alpha-D-glucosamine = 3-O-(N-acetyl-beta-D-glucosaminyl-(1->4)-alpha-D-mannosyl)-L-threonyl-[protein] + UDP + H(+) [RHEA:37663]
  Location: Endoplasmic reticulum membrane; Single-pass type II membrane protein
  Evidence for the pathway: experimental (PMID:24256719)
Member: Protein O-mannosyl-transferase 1, gene Pomt1, UniProt Q8R2R1, EC 2.4.1.109
  a di-trans,poly-cis-dolichyl beta-D-mannosyl phosphate + L-seryl-[protein] = 3-O-(alpha-D-mannosyl)-L-seryl-[protein] + a di-trans,poly-cis-dolichyl phosphate + H(+) [RHEA:17377]
  a di-trans,poly-cis-dolichyl beta-D-mannosyl phosphate + L-threonyl-[protein] = 3-O-(alpha-D-mannosyl)-L-threonyl-[protein] + a di-trans,poly-cis-dolichyl phosphate + H(+) [RHEA:53396]
  Location: Endoplasmic reticulum membrane; Multi-pass membrane protein
Member: Protein O-mannosyl-transferase 2, gene Pomt2, UniProt Q8BGQ4, EC 2.4.1.109
  a di-trans,poly-cis-dolichyl beta-D-mannosyl phosphate + L-seryl-[protein] = 3-O-(alpha-D-mannosyl)-L-seryl-[protein] + a di-trans,poly-cis-dolichyl phosphate + H(+) [RHEA:17377]
  a di-trans,poly-cis-dolichyl beta-D-mannosyl phosphate + L-threonyl-[protein] = 3-O-(alpha-D-mannosyl)-L-threonyl-[protein] + a di-trans,poly-cis-dolichyl phosphate + H(+) [RHEA:53396]
  Location: Endoplasmic reticulum membrane; Multi-pass membrane protein
  Function: Transfers mannosyl residues to the hydroxyl group of serine or threonine residues. Coexpression of both POMT1 and POMT2 is necessary for enzyme activity, expression of either POMT1 or POMT2 alone is insufficient. Essentially dedicated to O-mannosylation of alpha-DAG1 and few other proteins but not of cadherins and protocaherins.
Member: Man(5)GlcNAc(2)-PP-dolichol translocation protein RFT1, gene Rft1, UniProt Q8C3B8
  Location: Endoplasmic reticulum membrane; Multi-pass membrane protein
  Function: Intramembrane glycolipid transporter that operates in the biosynthetic pathway of dolichol-linked oligosaccharides, the glycan precursors employed in protein asparagine (N)-glycosylation. The sequential addition of sugars to dolichol pyrophosphate produces dolichol-linked oligosaccharides containing fourteen sugars, including two GlcNAcs, nine mannoses and three glucoses. Once assembled, the oligosaccharide is transferred from the lipid to nascent proteins by oligosaccharyltransferases. The assembly of dolichol-linked oligosaccharides begins on the cytosolic side of the endoplasmic reticulum membrane and finishes in its lumen. RFT1 could mediate the translocation of the cytosolically oriented intermediate DolPP-GlcNAc2Man5, produced by ALG11, into the ER lumen where dolichol-linked oligosaccharides assembly continues (By similarity). However, the intramembrane lipid transporter activity could not be confirmed in vitro (By similarity).
  Evidence for the pathway: by similarity
